Organism: Caulobacter vibrioides (strain ATCC 19089 / CIP 103742 / CB 15) (Caulobacter crescentus)

Sub-pathway: isopentenyl diphosphate from 1-deoxy-D-xylulose 5-phosphate
Step 1 of 6: 1-deoxy-D-xylulose 5-phosphate reductoisomerase, gene dxr (CC_1917), UniProt Q9A709, EC 1.1.1.267
  1-deoxy-D-xylulose 5-phosphate + NADPH + H(+) => 2-C-methyl-D-erythritol 4-phosphate + NADP(+) [RHEA:13717]
  Cofactors: Mg(2+), Mn(2+)
  Function: Catalyzes the NADPH-dependent rearrangement and reduction of 1-deoxy-D-xylulose-5-phosphate (DXP) to 2-C-methyl-D-erythritol 4-phosphate (MEP).
  Evidence for the pathway: by sequence model
Step 2 of 6: Bifunctional enzyme IspD/IspF, gene ispDF (CC_1738), UniProt Q9A7I5, EC 2.7.7.60, 4.6.1.12
  2-C-methyl-D-erythritol 4-phosphate + CTP + H(+) = 4-CDP-2-C-methyl-D-erythritol + diphosphate [RHEA:13429]
  4-CDP-2-C-methyl-D-erythritol 2-phosphate = 2-C-methyl-D-erythritol 2,4-cyclic diphosphate + CMP [RHEA:23864]
  Cofactors: a divalent metal cation
  Evidence for the pathway: by sequence model
Step 3 of 6: 4-diphosphocytidyl-2-C-methyl-D-erythritol kinase, gene ispE (CC_1336), UniProt Q9A8L7, EC 2.7.1.148
  4-CDP-2-C-methyl-D-erythritol + ATP = 4-CDP-2-C-methyl-D-erythritol 2-phosphate + ADP + H(+) [RHEA:18437]
  Evidence for the pathway: by sequence model
Step 4 of 6: Bifunctional enzyme IspD/IspF, gene ispDF (CC_1738), UniProt Q9A7I5, EC 2.7.7.60, 4.6.1.12
  2-C-methyl-D-erythritol 4-phosphate + CTP + H(+) = 4-CDP-2-C-methyl-D-erythritol + diphosphate [RHEA:13429]
  4-CDP-2-C-methyl-D-erythritol 2-phosphate = 2-C-methyl-D-erythritol 2,4-cyclic diphosphate + CMP [RHEA:23864]
  Cofactors: a divalent metal cation
  Function: Bifunctional enzyme that catalyzes the formation of 4-diphosphocytidyl-2-C-methyl-D-erythritol from CTP and 2-C-methyl-D-erythritol 4-phosphate (MEP) (IspD), and catalyzes the conversion of 4-diphosphocytidyl-2-C-methyl-D-erythritol 2-phosphate (CDP-ME2P) to 2-C-methyl-D-erythritol 2,4-cyclodiphosphate (ME-CPP) with a corresponding release of cytidine 5-monophosphate (CMP) (IspF).
  Evidence for the pathway: by sequence model
Step 5 of 6: 4-hydroxy-3-methylbut-2-en-1-yl diphosphate synthase (flavodoxin), gene ispG (CC_0851), UniProt Q9A9W0, EC 1.17.7.3
  (2E)-4-hydroxy-3-methylbut-2-enyl diphosphate + oxidized [flavodoxin] + H2O + 2 H(+) = 2-C-methyl-D-erythritol 2,4-cyclic diphosphate + reduced [flavodoxin] [RHEA:43604]
  Cofactors: [4Fe-4S] cluster
  Function: Converts 2C-methyl-D-erythritol 2,4-cyclodiphosphate (ME-2,4cPP) into 1-hydroxy-2-methyl-2-(E)-butenyl 4-diphosphate.
  Evidence for the pathway: by sequence model
Step 6 of 6: 4-hydroxy-3-methylbut-2-enyl diphosphate reductase, gene ispH (CC_3361), UniProt Q9A345, EC 1.17.7.4
  isopentenyl diphosphate + 2 oxidized [2Fe-2S]-[ferredoxin] + H2O = (2E)-4-hydroxy-3-methylbut-2-enyl diphosphate + 2 reduced [2Fe-2S]-[ferredoxin] + 2 H(+) [RHEA:24488]
  dimethylallyl diphosphate + 2 oxidized [2Fe-2S]-[ferredoxin] + H2O = (2E)-4-hydroxy-3-methylbut-2-enyl diphosphate + 2 reduced [2Fe-2S]-[ferredoxin] + 2 H(+) [RHEA:24825]
  Cofactors: [4Fe-4S] cluster
  Evidence for the pathway: by sequence model

Pathway: isopentenyl diphosphate biosynthesis via DXP pathway (isoprenoid biosynthesis) in Caulobacter vibrioides (strain ATCC 19089 / CIP 103742 / CB 15) (Caulobacter crescentus).
